One subsystem of Published model iJS747, a genome-scale metabolic model of Geobacter sulfurreducens PCA: 1 reaction and 1 gene.
The model file names no subsystems; reactions are grouped by the subsystem or pathway that their identifiers have in BiGG, VMH, KEGG or MetaCyc, so a group may be only a fragment of its pathway.

1. GTP cyclohydrolase II
   gtp + 3 h2o -> 25dhpp + for + 2 h + ppi  (cytoplasm)
   Genes: GSU1690

Subsystem: Riboflavin metabolism